Dox and VP16 signaling pathway in NB
Signaling from p53 to NF-κB Determines the Chemotherapy Responsiveness of Neuroblastoma. Michael B Armstrong, et al. Neoplasia. 2006 Nov;8(11):964-974. PMC1764827, F10

Automatic matches of the figure's words to Homo sapiens gene names (unchecked): MAP2K1, NFKB1, IKBKG, CHUK, MAP2K2, MAPK3, TP53, MAPK1, IKBKB, HRAS
